A drug

[Properties]
- Formula: C17H20N2O2
- Exact mass: 284.1525
- Mol weight: 284.35

[Efficacy]
- Mydriatic, Muscarinic acetylcholine receptor antagonist

[Pathways of the targets]
- Calcium signaling pathway (hsa04020)
- Neuroactive ligand-receptor interaction (hsa04080)
- Cholinergic synapse (hsa04725)
- Salivary secretion (hsa04970)
- Gastric acid secretion (hsa04971)

[Class]
- Neuropsychiatric agent
- DG01491  Muscarinic cholinergic receptor antagonist

Name of this drug: Tropicamide (JP18/USP/INN)
KEGG drug D00397
Also called: Mydriacyl (TN)

[Classification]
- Anatomical Therapeutic Chemical (ATC) classification > S SENSORY ORGANS > S01 OPHTHALMOLOGICALS > S01F MYDRIATICS AND CYCLOPLEGICS > S01FA Anticholinergics > S01FA06 Tropicamide
- USP drug classification > Ophthalmic Agents > Ophthalmic Agents, Other > Tropicamide
- Therapeutic category of drugs in Japan > 1  Agents affecting nervous system and sensory organs > 13  Agents affecting sensory organs > 131  Ophthalmic agents > 1311  Mydriatic agents
- Drug groups > Neuropsychiatric agent > DG01491  Muscarinic cholinergic receptor antagonist
- Target-based classification of drugs > G Protein-coupled receptors > Rhodopsin family > Acetylcholine (muscarinic) > CHRM
- Drugs listed in the Japanese Pharmacopoeia > Chemicals

[Comment]
- Therapeutic category: 1311
- ATC code: S01FA06
- Product: D00397<JP/US>
- Product (mixture): D04081<JP>

[Cross-references]
- CAS: 1508-75-4
- PubChem: 7847463
- LigandBox: D00397
- NIKKAJI: J3.670F
